Protein lipoylation via endogenous pathway in Shewanella sp. (strain W3-18-1)

Class: Protein modification

Sub-pathway: protein N(6)-(lipoyl)lysine from octanoyl-[acyl-carrier-protein]
Step 1 of 2: Octanoyltransferase, gene lipB (Sputw3181_1028), UniProt A1RGT3, EC 2.3.1.181
  octanoyl-[ACP] + L-lysyl-[protein] = N(6)-octanoyl-L-lysyl-[protein] + holo-[ACP] + H(+) [RHEA:17665]
  Location: Cytoplasm
  Function: Catalyzes the transfer of endogenously produced octanoic acid from octanoyl-acyl-carrier-protein onto the lipoyl domains of lipoate-dependent enzymes. Lipoyl-ACP can also act as a substrate although octanoyl-ACP is likely to be the physiological substrate.
  Evidence for the pathway: by sequence model
Step 2 of 2: Lipoyl synthase, gene lipA (Sputw3181_1027), UniProt A1RGT2, EC 2.8.1.8
  [[Fe-S] cluster scaffold protein carrying a second [4Fe-4S](2+) cluster] + N(6)-octanoyl-L-lysyl-[protein] + 2 oxidized [2Fe-2S]-[ferredoxin] + 2 S-adenosyl-L-methionine + 4 H(+) = [[Fe-S] cluster scaffold protein] + N(6)-[(R)-dihydrolipoyl]-L-lysyl-[protein] + 4 Fe(3+) + 2 hydrogen sulfide + 2 5'-deoxyadenosine + 2 L-methionine + 2 reduced [2Fe-2S]-[ferredoxin] [RHEA:16585]
  Cofactors: [4Fe-4S] cluster
  Location: Cytoplasm
  Function: Catalyzes the radical-mediated insertion of two sulfur atoms into the C-6 and C-8 positions of the octanoyl moiety bound to the lipoyl domains of lipoate-dependent enzymes, thereby converting the octanoylated domains into lipoylated derivatives.
  Evidence for the pathway: by sequence model
